Flt3l (MGI:MGI:95560)
Organism: Mus musculus
Type: Gene Ontology causal activity model

Annotated activities:
- Flt3l has identical protein binding; input Flt3l [physical interaction: PMID 8896402]
- Flt3l acts causally upstream of or within positive regulation of cell cycle [direct assay: PMID 21048959]
- Flt3l acts causally upstream of or within positive regulation of protein phosphorylation [genetic interaction: PMID 20360400]
- Flt3l acts causally upstream of or within positive regulation of cell population proliferation [direct assay: PMID 7505204]
- Flt3l acts causally upstream of or within positive regulation of natural killer cell differentiation [mutant phenotype: PMID 14607906]
- Flt3l acts causally upstream of or within positive regulation of myoblast fusion [mutant phenotype: PMID 23844157]
- Flt3l acts causally upstream of or within lymphocyte differentiation [mutant phenotype: PMID 12387740]
- Flt3l acts causally upstream of or within homeostasis of number of cells within a tissue [genetic interaction: PMID 21048959]
- Flt3l acts causally upstream of or within positive regulation of cell proliferation in bone marrow [genetic interaction: PMID 21048959]
- Flt3l acts causally upstream of or within negative regulation of apoptotic process in bone marrow cell [genetic interaction: PMID 21048959]
- Flt3l acts causally upstream of or within positive regulation of osteoclast proliferation [direct assay: PMID 21048959]
- Flt3l acts causally upstream of or within positive regulation of myoblast differentiation [mutant phenotype: PMID 23844157]
- Flt3l acts causally upstream of or within positive regulation of transcription by RNA polymerase II [direct assay: PMID 21048959]
- Flt3l acts causally upstream of or within regulation of myeloid dendritic cell activation [mutant phenotype: PMID 23913046]
- Flt3l has receptor tyrosine kinase binding; input Flt3 [physical interaction: PMID 7505204, PMID 8896402]
- Flt3l has receptor tyrosine kinase binding [direct assay: PMID 7531700]
Other statements:
- Flt3l (located in cell surface (part of T cell)) [direct assay: PMID 7630197]
- Flt3l (located in cell surface (part of mast cell)) [direct assay: PMID 7630197]
- Flt3l (located in external side of plasma membrane) [direct assay: PMID 7505204]
- Flt3l (located in external side of plasma membrane) [direct assay: PMID 8896402]
- Flt3l (located in extracellular region) [direct assay: PMID 7505204]
- Flt3l (located in extracellular region) [direct assay: PMID 8896402]